Candidate Homo sapiens genes, from OCR of the figure and alias matching: CGAS, MRE11, TP53BP1, MAPK8, MAPK9, MAP1LC3A, PITX1, B3GNT2, SEMA6A

Caption: Mechanisms of CCF formation. Loss of Lamin B1, through nuclear autophagy and possibly other mechanisms, contributes to the loss of nuclear membrane integrity and facilitates formation of CCF. Mitochondria are involved in the formation of CCF via production of mtROS, which activates the JNK1/2 signaling pathway. In the nucleus, 53BP1 acts as a suppressor of CCF formation, potentially by inhibiting MRE11-dependent resection of double strand DNA breaks. CCF are characterized by several markers including DNA damage marker γH2AX, heterochromatin marker H3K27me3, topoisomerase 1 cleavage complex (TOP1cc) which enhances DNA binding to cGAS, and nuclear lamina protein Lamin B1.
Paper: Cytoplasmic DNA: sources, sensing, and role in aging and disease. Karl N. Miller, et al. Cell. ;184(22):5506-5526. PMC8627867, F2
Pathway figure: Cytoplasmic DNA: sources, sensing, and role in aging and disease
